Aspartate degradation

Source: MetaCrop pathway diagram (crop plants)
Compartment: cytosol

Processes:
1. L-aspartate + 2-oxoglutarate <=> L-glutamate + oxaloacetate
   catalysed by: aspartate transaminase (EC 2.6.1.1)
